Reaction: (6R)-L-erythro-5,6,7,8-tetrahydrobiopterin (MNXM1364259) + NAD(P) (MNXM137) = NAD(P)H (MNXM162231) + (6R)-L-erythro-6,7-dihydrobiopterin (MNXM730235)
Not balanced or not checked.
Compounds:
- (6R)-L-erythro-5,6,7,8-tetrahydrobiopterin (MNXM1364259; chebi:59560), C9H15N5O3, charge 0, SMILES C[C@H](O)[C@H](O)[C@H]1CNC2=C(N1)C(=O)NC(N)=N2
- NAD(P) (MNXM137; metacycM:NAD-P-OR-NOP), C21H25N7O14P2*, charge -1, SMILES [*]O[C@@H]1[C@H](O)[C@@H](COP(=O)([O-])OP(=O)([O-])OC[C@H]2O[C@@H]([N+]3=CC=CC(C(N)=O)=C3)[C@H](O)[C@@H]2O)O[C@H]1N1C=NC2=C(N)N=CN=C21
- NAD(P)H (MNXM162231; metacycM:NADH-P-OR-NOP), C21H26N7O14P2*, charge -2, SMILES [*]O[C@@H]1[C@H](O)[C@@H](COP(=O)([O-])OP(=O)([O-])OC[C@H]2O[C@@H](N3C=CCC(C(N)=O)=C3)[C@H](O)[C@@H]2O)O[C@H]1N1C=NC2=C1N=CN=C2N
- (6R)-L-erythro-6,7-dihydrobiopterin (MNXM730235; chebi:43120), C9H13N5O3, charge 0, SMILES C[C@H](O)[C@H](O)[C@H]1CNC2=NC(N)=NC(=O)C2=N1

The same reaction in each source database:
- MetaCyc: (6R)-L-erythro-5,6,7,8-tetrahydrobiopterin + NAD(P)+ <= (6R)-L-erythro-6,7-dihydrobiopterin + NAD(P)H + H+
- ModelSEED: Tetrahydrobiopterin + NAD-P-OR-NOP = H+ + Dihydrobiopterin + NADH-P-OR-NOP

Names: 6,7-dihydropteridine reductase
EC numbers: 1.5.1.34 (6,7-dihydropteridine reductase)
Source identifiers: MetaCyc RXN-14245, ModelSEED rxn44951
MetaNetX MNXR140390
